Pathway figure: Pathogenicity of Mycobacterium tuberculosis Is Expressed by Regulating Metabolic Thresholds of the Host Macrophage
Paper: Pathogenicity of Mycobacterium tuberculosis Is Expressed by Regulating Metabolic Thresholds of the Host Macrophage. Parul Mehrotra, et al. PLoS Pathog. 2014 Jul;10(7):e1004265. PMC4110042, Figure 2

Caption: A. Figure depicts the uptake of glucose by the cells (K, rate of uptake), and its subsequent recruitment into the CCM pathways. The latter is initiated by the conversion of glucose into G6P, which then feeds both the PP and the glycolysis pathways. The integration of glycolysis with the TCA cycle is also shown, as well as the generation of 3HB from mitochondrial AcCoA. The cataplerosis of mitochondrial citrate and its subsequent breakdown to generate the cytoplasmic pools of OXA (OA) and AcCoA is also depicted. Cytoplasmic AcCoA can then potentially initiate CL biosynthesis through the intermediate MVA, and/or FA synthesis through the Malonyl-CoA (MaCoA) pathway. In this scheme r(n) represents the actual rate of synthesis of the corresponding metabolic intermediate and was calculated as described in the text. The term k(n) denotes unknown fluxes that may contribute additional input to the metabolite concentration (i.e. inflow). Side-reactions that could provide for outflow of a given metabolite from the CCM pathways are accounted for by the term δ(n). The detailed set of equations employed in the model is provided in . B. The steady state concentrations of metabolites predicted by our model are compared with the experimentally (Exp. Conc.) determined values (n = 5, ±S.D.) as described in the text.
